Reaction: PMF [side 1] + beta-L-fructopyranose [side 1] = PMF [side 2] + beta-L-fructopyranose [side 2]
Mass and charge balanced. Transport between compartments.

The same reaction in each source database:
- ModelSEED: H+ [outside] + beta-L-fructopyranose [outside] = H+ [inside] + beta-L-fructopyranose [inside]

Names: TRANS-RXNAVI-26524.ce.brachyexp.CPD-10728_CPD-10728

Source identifiers: ModelSEED rxn29568
MetaNetX MNXR178855
